EC 5.1.3.13: dTDP-4-dehydrorhamnose 3,5-epimerase

Reaction catalysed:
- dTDP-4-dehydro-6-deoxy-alpha-D-glucose = dTDP-4-dehydro-beta-L-rhamnose
Other names: dTDP-4-keto-6-deoxyglucose 3,5-epimerase; dTDP-L-rhamnose synthetase; thymidine diphospho-4-ketorhamnose 3,5-epimerase
Comments:
- Occurs in a complex with EC 1.1.1.133.
Class: Isomerases (EC 5.-.-.-) > Racemases and epimerases (EC 5.1.-.-) > Acting on carbohydrates and derivatives (EC 5.1.3.-)
Rhea reactions: dTDP-4-dehydro-6-deoxy-alpha-D-glucose = dTDP-4-dehydro-beta-L-rhamnose (RHEA:16969)
Pathways recorded on its proteins:
- Carbohydrate biosynthesis; dTDP-L-rhamnose biosynthesis (12)
- Bacterial outer membrane biogenesis; LPS O-antigen biosynthesis (4)
- Bacterial outer membrane biogenesis; lipopolysaccharide biosynthesis (1)
- Antibiotic biosynthesis; streptomycin biosynthesis (1)

Swiss-Prot proteins (12 in 12 organisms):
- Arabidopsis thaliana (Mouse-ear cress): NRS/ER (Q9LQ04)
- Escherichia coli (strain K12): rfbC (P37745)
- Methanothermobacter thermautotrophicus (strain ATCC 29096 / DSM 1053 / JCM 10044 / NBRC 100330 / Delta H) (Methanobacterium thermoautotrophicum): rmlC (O27818)
- Mycobacterium tuberculosis (strain ATCC 25618 / H37Rv): rmlC (P9WH11)
- Mycobacterium tuberculosis (strain CDC 1551 / Oshkosh): rmlC (P9WH10)
- Mycolicibacterium smegmatis (strain ATCC 700084 / mc(2)155) (Mycobacterium smegmatis): rmlC (A0QSK5)
- Neisseria gonorrhoeae: rfbC (P37763)
- Pseudomonas aeruginosa (strain ATCC 15692 / DSM 22644 / CIP 104116 / JCM 14847 / LMG 12228 / 1C / PRS 101 / PAO1): rmlC (Q9HU21)
- Salmonella typhimurium (strain LT2 / SGSC1412 / ATCC 700720): rfbC (P26394)
- Shigella flexneri: rfbC (P37780)
- Sinorhizobium fredii (strain NBRC 101917 / NGR234): NGR_a03520 (P55468)
- Streptomyces griseus: strM (P29783)
